Relations between molecules in a Homo sapiens pathway from PathBank.
Pathway Commons derived these pairs by rule from the database's reactions. Any PMIDs belong to those reactions, and may not test the pair.

- ADP is consumed under control of NT5C.
- gemcitabine is consumed under control of DCK.
- ADP is used to produce ATP, gemcitabine.
- DCTD controls production of ammonia.
- NME1 controls production of Gemcitabine triphosphate.
- NT5C controls production of ATP, gemcitabine.
- Each of SLC28A1, SLC28A3, SLC29A1 controls transport of the chemical gemcitabine.

Genes (7): DCK, DCTD, NME1, NT5C, SLC28A1, SLC28A3, SLC29A1
Small molecules (5): ADP; ATP; Gemcitabine triphosphate; ammonia; gemcitabine

Pathway: Gemcitabine Metabolism Pathway